nicotianamine
Homo sapiens, Comparative Toxicogenomics Database, MeSH C082893

Nicotianamine results in decreased activity of protein:
- ACE, ACE2 (PMID 26106051)
